Schematic illustration of an inflammatory IDO activation by LPS and inflammatory cytokines and possible regulatory mechanisms on transcriptional, posttranscriptional, and posttranslational level
Endotoxin-Induced Tryptophan Degradation along the Kynurenine Pathway: The Role of Indolamine 2,3-Dioxygenase and Aryl Hydrocarbon Receptor-Mediated Immunosuppressive Effects in Endotoxin Tolerance and Cancer and Its Implications for Immunoparalysis. Elisa Wirthgen, et al. J Amino Acids. 2015;2015:973548. PMC4736209, F2

Possible Homo sapiens genes, matched automatically to the figure's text: LAT, SOCS3, BIN1
